Left side:
- (2Z,6E)-farnesyl diphosphate [2-cis,6-trans-farnesyl diphosphate(3−)]: CHEBI:162247; formula C15H25O7P2, charge -3; SMILES CC(C)=CCC/C(C)=C/CC/C(C)=C\COP(=O)([O-])OP(=O)([O-])[O-]
Right side:
- (E)-alpha-bisabolene [(E)-α-bisabolene]: CHEBI:49242; formula C15H24, charge 0; SMILES CC(C)=CC/C=C(\C)C1CC=C(C)CC1
- diphosphate [diphosphate(3−)]: CHEBI:33019; formula HO7P2, charge -3; SMILES O=P([O-])([O-])OP(=O)([O-])O
Reaction SMILES (left to right): CC(C)=CCC/C(C)=C/CC/C(C)=C\COP(=O)([O-])OP(=O)([O-])[O-]>>CC(C)=CC/C=C(\C)C1CC=C(C)CC1.O=P([O-])([O-])OP(=O)([O-])O
Status: approved, chemically balanced.

Literature: PMID:26936952

These participants make up RHEA:68816: (2Z,6E)-farnesyl diphosphate = (E)-alpha-bisabolene + diphosphate
